Automatic matches of the figure's words to Homo sapiens gene names (unchecked): CASP10, CASP12, CASP4, BID, BCL2, CASP5, CASP3, CASP6, CASP7, CASP9, CASP8, CASP2, CASP14, CASP1, FAS

Caption: Pathways of apoptosis. The ‘intrinsic’ and ‘extrinsic’ apoptosis pathways converge on the effector caspases, such as caspase 3, which promote the biochemical and morphological characteristics of apoptosis. The ‘extrinsic’ pathway is activated by cell-surface death receptors, such as Fas, and is mediated by activation of the initiator caspase, caspase 8, within a death-inducing signalling complex (DISC). The ‘intrinsic’ pathway is activated by a wide range of stimuli which trigger the release of cytochrome c from mitochondria, leading to the activation of a distinct initiator caspase, caspase 9, within the apoptosome. In some situations, the activation of caspase 8 can lead to the cleavage of Bid, which is also able to promote cytochrome c release. Bcl-2 family proteins play a key role in controlling mitochondrial function associated with the ‘intrinsic’ cell-death pathway, either preventing or promoting the release of cytochrome c.
Paper: Bodyguards and assassins: Bcl-2 family proteins and apoptosis control in chronic lymphocytic leukaemia. Graham Packham, et al. Immunology. 2005 Apr;114(4):441-449. PMC1782118, Figure 2
Pathway figure: Pathways of apoptosis
